Pathway figure: Working model showing the physiological relevance and the potential plant-defence implications of the vacuole-to-nucleus strictosidine activation
Paper: Strictosidine activation in Apocynaceae: towards a "nuclear time bomb"?. Grégory Guirimand, et al. BMC Plant Biol. 2010;10:182-182. PMC3095312, F11

Caption: Working model showing the physiological relevance and the potential plant-defence implications of the vacuole-to-nucleus strictosidine activation. (a) The subcellular compartmentation of STR and SGD is displayed illustrating that an unknown transportation system of strictosidine across the tonoplast (labelled with "?") constitutes a potential important rate limiting step for the flux of MIA biosynthetic pathway. In C. roseus, this part of the pathway is specifically localised to the epidermis of aerial organs. According to the drastic consequences of the CrSGD-mediated massive strictosidine activation (demonstrated by the in vitro experience), this potential rate limiting step appears as a mean for the cells to control the rate of formation of toxic dialdehyde following the deglucosylation of strictosidine by SGD in the nucleus in relation with the metabolic capacity of the next MIA biosynthetic enzymes. (b) In the case of herbivore feeding or necrotrophic pathogen attack, this subcellular compartmentation may be mechanically or enzymatically disrupted. As a consequence, the massive deglucosylation of the strictosidine pool by highly stable SGD aggregates leads to the overproduction of the dialdehyde form to such a level that the MIA biosynthetic machinery is not fully able to take in charge. Massive protein cross-linking and precipitation could therefore be a potential mean for the plant to deter the herbivores and/or the necrotrophic microorganism from their feeding habit.
